Causal activity model. Organism: Danio rerio.

1. activity of washc5 [mutant phenotype: PMID 39988189]
   is causally upstream of or within cranial skeletal system development [mutant phenotype: PMID 39988189]
2. activity of washc5 [mutant phenotype: PMID 39988189]
   is causally upstream of or within heart valve morphogenesis [mutant phenotype: PMID 39988189]
3. activity of washc5 [mutant phenotype: PMID 39988189]
   is causally upstream of or within swimming behavior [mutant phenotype: PMID 39988189]

Gene products: washc5

Model: Cranial skeletal system development enabled by washc5 Drer